Valine, leucine and isoleucine degradation in Saccharomyces cerevisiae S288C
Subsystem of Smallbone2013 - Yeast metabolic model with modular rate law, merged with Pritchard 2002 (BioModels BIOMD0000000473), a genome-scale metabolic model of Saccharomyces cerevisiae S288C. It holds 4 reactions.
The model assigns no subsystems; reactions are grouped by the KEGG pathway of their KEGG reaction, so a group may be only a fragment of its pathway.

reaction | equation | compartment | EC | gene rule | PMID
hydroxymethylglutaryl CoA synthase | acetoacetyl-CoA + acetyl-CoA ⇌ 3-hydroxy-3-methylglutaryl-CoA + coenzyme A | cell | - | - | -
isoleucine transaminase | (S)-3-methyl-2-oxopentanoate + L-glutamate ⇌ 2-oxoglutarate + L-isoleucine | cell | - | - | -
leucine transaminase | 4-methyl-2-oxopentanoate + L-glutamate ⇌ 2-oxoglutarate + L-leucine | cell | - | - | -
valine transaminase | 3-methyl-2-oxobutanoate + L-glutamate ⇌ 2-oxoglutarate + L-valine | cell | - | - | -